3-O-(beta-D-galactosyl-(1->4)-beta-D-xylosyl)-L-seryl-[protein] (cpd42292) in ModelSEED biochemistry

Formed in:
- UDP-D-galactopyranose + 3-O-(beta-D-xylosyl)-L-seryl-[protein] <=> UDP + H+ + 3-O-(beta-D-galactosyl-(1->4)-beta-D-xylosyl)-L-seryl-[protein] (rxn48975)
Consumed in:
- UDP-D-galactopyranose + 3-O-(beta-D-galactosyl-(1->4)-beta-D-xylosyl)-L-seryl-[protein] <=> UDP + H+ + 3-O-(beta-D-galactosyl-(1->3)-beta-D-galactosyl-(1->4)-beta-D-xylosyl)-L-seryl-[protein] (rxn48711)